Possible Homo sapiens genes, matched automatically to the figure's text: NLK, NOTUM, CER1, SMAD4, APC, SOST, BAMBI, SIAH1, SKP1, CUL1, RHOA, RYK, RBX1, DAAM1, INVS, TRB, TRA

Caption: TR-dependent regulation of genes in the Wnt signaling pathway, a representative pathway likely involved in the development of adult intestinal stem cells, as revealed by RNA-seq analysis. Up- and down-regulated genes in the intestine at stage 61 compared to stage 54 in each genotype are shown in red and green, respectively (color keys, log2 fold change). Note that many more genes were upregulated (red) at stage 61 in the wild-type tadpoles (Top) compared to TRDKO animals, and the reverse was true for down-regulated genes (green). Two blue arrows point to dvl genes, which are known as the hub of Wnt signaling critical for relaying Wnt signal from receptors to downstream effectors [] that were upregulated at stage 61 in the wild-type animals (dvl2 and dvl3), but downregulated at stage 61 in the TRDKO animals (dvl1).
Paper: Thyroid Hormone Receptor Is Essential for Larval Epithelial Apoptosis and Adult Epithelial Stem Cell Development but Not Adult Intestinal Morphogenesis during Xenopus tropicalis Metamorphosis. Yuki Shibata, et al. Cells. 2021 Mar;10(3):536. PMC8000126, F7
Pathway figure: TR-dependent regulation of genes in the Wnt signaling pathway, a representative pathway likely involved in the development of adult intestinal stem cells, as revealed by RNA-seq analysis
